Pathway figure: Scheme summarizing transcriptional regulation and metabolite changes
Paper: Enhanced Secondary- and Hormone Metabolism in Leaves of Arbuscular Mycorrhizal Medicago truncatula. Lisa Adolfsson, et al. Plant Physiol. 2017 Sep;175(1):392-411. PMC5580739, F5

Caption: Scheme summarizing transcriptional regulation and metabolite changes. A, The phenylpropanoid biosynthetic pathway. B, The terpenoid and apocarotenoid biosynthetic pathway. Names of metabolites and their derivatives are written in black, whereas those of the enzymes involved are written in blue. Plus (+) and minus (−) in front of and/or Pi indicate increase or decrease, respectively, in expression of the corresponding genes or in metabolite levels.
